Las1l: innate immunity interactions
Curated in InnateDB. Organism: Mus musculus.

- Eed interacts with Las1l (physical association). coimmunoprecipitation, stem cell, embryo, PMID 24457600; affinity chromatography technology, PMID 24457600